Pathway: protein ubiquitination
Organism: Danio rerio (Zebrafish) (Brachydanio rerio) (part 2 of 2)

Class: Protein modification

Member: E3 ubiquitin-protein ligase MYCBP2, gene mycbp2, UniProt F1RD40, EC 2.3.2.33
  [E2 ubiquitin-conjugating enzyme]-S-ubiquitinyl-L-cysteine + [acceptor protein]-L-threonine = [E2 ubiquitin-conjugating enzyme]-L-cysteine + [acceptor protein]-3-O-ubiquitinyl-L-threonine.
  Location: Nucleus. Cell projection, axon. Cytoplasm, cytoskeleton
  Function: Atypical E3 ubiquitin-protein ligase which specifically mediates ubiquitination of threonine and serine residues on target proteins, instead of ubiquitinating lysine residues (By similarity). Shows esterification activity towards both threonine and serine, with a preference for threonine, and acts via two essential catalytic cysteine residues that relay ubiquitin to its substrate via thioester intermediates (By similarity). Interacts with the E2 enzymes UBE2D1, UBE2D3, UBE2E1 and UBE2L3 (By similarity). Plays a key role in neural development, probably by mediating ubiquitination of threonine residues on target proteins (By similarity). Involved in different processes such as regulation of neurite outgrowth, synaptic growth, synaptogenesis and axon degeneration (By similarity). Required in the visual system for correct fasciculation, targeting and mapping of retinal axons (PubMed:15590740). Acts as a regulator of pteridine synthesis (PubMed:15617681). May play a role in the regulation of the circadian clock gene expression (By similarity).
  Evidence for the pathway: by similarity
Member: E3 ubiquitin-protein ligase MYLIP-A, gene mylipa, UniProt Q6TEM9, EC 2.3.2.27
  S-ubiquitinyl-[E2 ubiquitin-conjugating enzyme]-L-cysteine + [acceptor protein]-L-lysine = [E2 ubiquitin-conjugating enzyme]-L-cysteine + N(6)-ubiquitinyl-[acceptor protein]-L-lysine.
  Location: Cytoplasm, cytosol
  Function: E3 ubiquitin-protein ligase that mediates ubiquitination and subsequent proteasomal degradation of myosin regulatory light chain (MRLC) (By similarity). Regulates cell movements during gastrulation by acting downstream of fz7 to antagonize the frizzled-signaling pathway.
Member: E3 ubiquitin-protein ligase MYLIP-B, gene mylipb, UniProt Q05AK5, EC 2.3.2.27
  S-ubiquitinyl-[E2 ubiquitin-conjugating enzyme]-L-cysteine + [acceptor protein]-L-lysine = [E2 ubiquitin-conjugating enzyme]-L-cysteine + N(6)-ubiquitinyl-[acceptor protein]-L-lysine.
  Location: Cytoplasm, cytosol
  Evidence for the pathway: curator inference
Member: E3 ubiquitin-protein ligase PDZRN3-B, gene pdzrn3b, UniProt E7FDW2, EC 2.3.2.27
  S-ubiquitinyl-[E2 ubiquitin-conjugating enzyme]-L-cysteine + [acceptor protein]-L-lysine = [E2 ubiquitin-conjugating enzyme]-L-cysteine + N(6)-ubiquitinyl-[acceptor protein]-L-lysine.
  Location: Synapse. Cytoplasm
  Function: E3 ubiquitin-protein ligase.
  Evidence for the pathway: by similarity
Member: Peroxisome biogenesis factor 2, gene pex2, UniProt E7F4V8, EC 2.3.2.27, 2.3.2.36
  [E2 ubiquitin-conjugating enzyme]-S-ubiquitinyl-L-cysteine + [acceptor protein]-L-cysteine = [E2 ubiquitin-conjugating enzyme]-L-cysteine + [acceptor protein]-S-ubiquitinyl-L-cysteine.
  S-ubiquitinyl-[E2 ubiquitin-conjugating enzyme]-L-cysteine + [acceptor protein]-L-lysine = [E2 ubiquitin-conjugating enzyme]-L-cysteine + N(6)-ubiquitinyl-[acceptor protein]-L-lysine.
  Location: Peroxisome membrane; Multi-pass membrane protein
  Evidence for the pathway: by similarity
Member: E3 ubiquitin-protein ligase PPP1R11, gene ppp1r11, UniProt Q568K2, EC 2.3.2.27
  S-ubiquitinyl-[E2 ubiquitin-conjugating enzyme]-L-cysteine + [acceptor protein]-L-lysine = [E2 ubiquitin-conjugating enzyme]-L-cysteine + N(6)-ubiquitinyl-[acceptor protein]-L-lysine.
Member: RanBP-type and C3HC4-type zinc finger-containing protein 1, gene rbck1, UniProt A9JTG5, EC 2.3.2.31, 2.3.2.-
  [E2 ubiquitin-conjugating enzyme]-S-ubiquitinyl-L-cysteine + [acceptor protein]-L-lysine = [E2 ubiquitin-conjugating enzyme]-L-cysteine + [acceptor protein]-N(6)-ubiquitinyl-L-lysine.
  Location: Cytoplasm
  Evidence for the pathway: by similarity
Member: E3 ubiquitin-protein ligase RNF14, gene rnf14, UniProt F1RB95, EC 2.3.2.31
  [E2 ubiquitin-conjugating enzyme]-S-ubiquitinyl-L-cysteine + [acceptor protein]-L-lysine = [E2 ubiquitin-conjugating enzyme]-L-cysteine + [acceptor protein]-N(6)-ubiquitinyl-L-lysine.
  Location: Cytoplasm. Nucleus
  Function: E3 ubiquitin-protein ligase that plays a key role in the RNF14-RNF25 translation quality control pathway, a pathway that takes place when a ribosome has stalled during translation, and which promotes ubiquitination and degradation of translation factors on stalled ribosomes (By similarity). Recruited to stalled ribosomes by the ribosome collision sensor GCN1 and mediates 'Lys-6'-linked ubiquitination of target proteins, leading to their degradation (By similarity). Mediates ubiquitination of eef1a1/eEF1A and etf1/eRF1 translation factors on stalled ribosomes, leading to their degradation (By similarity). Specifically required to resolve RNA-protein cross-links caused by reactive aldehydes, which trigger translation stress by stalling ribosomes: acts by catalying 'Lys-6'-linked ubiquitination of RNA-protein cross-links, leading to their removal by the ATP-dependent unfoldase VCP and subsequent degradation by the proteasome (By similarity). Independently of its function in the response to stalled ribosomes, acts as a regulator of transcription in Wnt signaling via its interaction with TCF transcription factors (tcf7/tcf1, tcf7l1/tcf3 and tcf7l2/tcf4) (PubMed:23449499).
  Evidence for the pathway: by similarity
Member: Probable E3 ubiquitin-protein ligase RNF144A-A, gene rnf144aa, UniProt Q5RFV4, EC 2.3.2.31
  [E2 ubiquitin-conjugating enzyme]-S-ubiquitinyl-L-cysteine + [acceptor protein]-L-lysine = [E2 ubiquitin-conjugating enzyme]-L-cysteine + [acceptor protein]-N(6)-ubiquitinyl-L-lysine.
  Location: Membrane; Single-pass membrane protein
Member: Probable E3 ubiquitin-protein ligase RNF144A-B, gene rnf144ab, UniProt Q6DH94, EC 2.3.2.31
  [E2 ubiquitin-conjugating enzyme]-S-ubiquitinyl-L-cysteine + [acceptor protein]-L-lysine = [E2 ubiquitin-conjugating enzyme]-L-cysteine + [acceptor protein]-N(6)-ubiquitinyl-L-lysine.
  Location: Membrane; Single-pass membrane protein
  Function: E3 ubiquitin-protein ligase which accepts ubiquitin from E2 ubiquitin-conjugating enzymes ube2l3 and ube2l6 in the form of a thioester and then directly transfers the ubiquitin to targeted substrates.
Member: E3 ubiquitin-protein ligase rnf146, gene rnf146, UniProt Q7ZUK0, EC 2.3.2.27
  S-ubiquitinyl-[E2 ubiquitin-conjugating enzyme]-L-cysteine + [acceptor protein]-L-lysine = [E2 ubiquitin-conjugating enzyme]-L-cysteine + N(6)-ubiquitinyl-[acceptor protein]-L-lysine.
  Regulation: The RING-type domain is predominantly in an inactive state. Poly-ADP-ribose-binding triggers the allosteric switch to the RING-active state, promoting E3 ubiquitin-protein ligase activity.
  Location: Cytoplasm, cytosol. Nucleus
  Evidence for the pathway: by similarity
Member: E3 ubiquitin-protein ligase rnf152, gene rnf152, UniProt Q58EC8, EC 2.3.2.27
  S-ubiquitinyl-[E2 ubiquitin-conjugating enzyme]-L-cysteine + [acceptor protein]-L-lysine = [E2 ubiquitin-conjugating enzyme]-L-cysteine + N(6)-ubiquitinyl-[acceptor protein]-L-lysine.
  Location: Lysosome membrane; Single-pass membrane protein
  Evidence for the pathway: by similarity
Member: E3 ubiquitin-protein ligase rnf168, gene rnf168, UniProt Q7T308, EC 2.3.2.27
  S-ubiquitinyl-[E2 ubiquitin-conjugating enzyme]-L-cysteine + [acceptor protein]-L-lysine = [E2 ubiquitin-conjugating enzyme]-L-cysteine + N(6)-ubiquitinyl-[acceptor protein]-L-lysine.
  Location: Nucleus
  Function: E3 ubiquitin-protein ligase required for accumulation of repair proteins to sites of DNA damage. Acts with ube2n/ubc13 to amplify the rnf8-dependent histone ubiquitination. Recruited to sites of DNA damage at double-strand breaks (DSBs) by binding to ubiquitinated histone H2A and ubiquitinates histone H2A and H2AX, leading to amplify the rnf8-dependent H2A ubiquitination and promoting the formation of 'Lys-63'-linked ubiquitin conjugates. This leads to concentrate ubiquitinated histones H2A and H2AX at DNA lesions. Catalyzes monoubiquitination of 'Lys-13' and 'Lys-15' of nucleosomal histone H2A (H2AK13Ub and H2AK15Ub, respectively).
  Evidence for the pathway: by sequence model
Member: E3 ubiquitin-protein ligase RNF169, gene rnf169, UniProt E7FAP1, EC 2.3.2.27
  S-ubiquitinyl-[E2 ubiquitin-conjugating enzyme]-L-cysteine + [acceptor protein]-L-lysine = [E2 ubiquitin-conjugating enzyme]-L-cysteine + N(6)-ubiquitinyl-[acceptor protein]-L-lysine.
  Location: Nucleus, nucleoplasm
Member: E3 ubiquitin-protein ligase RNF170, gene rnf170, UniProt Q7SZN2, EC 2.3.2.27
  S-ubiquitinyl-[E2 ubiquitin-conjugating enzyme]-L-cysteine + [acceptor protein]-L-lysine = [E2 ubiquitin-conjugating enzyme]-L-cysteine + N(6)-ubiquitinyl-[acceptor protein]-L-lysine.
  Location: Endoplasmic reticulum membrane; Multi-pass membrane protein
  Function: E3 ubiquitin-protein ligase that plays an essential role in stimulus-induced inositol 1,4,5-trisphosphate receptor (ITPR) ubiquitination and degradation via the endoplasmic reticulum-associated degradation (ERAD) pathway. Also involved in ITPR turnover in resting cells.
Member: E3 ubiquitin-protein ligase RNF181, gene rnf181, UniProt Q7ZW78, EC 2.3.2.27
  S-ubiquitinyl-[E2 ubiquitin-conjugating enzyme]-L-cysteine + [acceptor protein]-L-lysine = [E2 ubiquitin-conjugating enzyme]-L-cysteine + N(6)-ubiquitinyl-[acceptor protein]-L-lysine.
  Function: E3 ubiquitin-protein ligase which accepts ubiquitin from an E2 ubiquitin-conjugating enzyme in the form of a thioester and then directly transfers the ubiquitin to targeted substrates. Catalyzes monoubiquitination of 26S proteasome subunit PSMC2/RPT1.
  Evidence for the pathway: by similarity
Member: E3 ubiquitin-protein ligase RNF185, gene rnf185, UniProt Q6PC78, EC 2.3.2.27
  S-ubiquitinyl-[E2 ubiquitin-conjugating enzyme]-L-cysteine + [acceptor protein]-L-lysine = [E2 ubiquitin-conjugating enzyme]-L-cysteine + N(6)-ubiquitinyl-[acceptor protein]-L-lysine.
  Location: Mitochondrion outer membrane; Multi-pass membrane protein. Endoplasmic reticulum membrane; Multi-pass membrane protein
  Function: E3 ubiquitin-protein ligase that regulates selective mitochondrial autophagy by mediating 'Lys-63'-linked polyubiquitination. Acts in the endoplasmic reticulum (ER)-associated degradation (ERAD) pathway, which targets misfolded proteins that accumulate in the endoplasmic reticulum (ER) for ubiquitination and subsequent proteasome-mediated degradation. Protects cells from ER stress-induced apoptosis. Responsible for the cotranslational ubiquitination and degradation of CFTR in the ERAD pathway. Also acts as a regulator of the innate antiviral response by catalyzing 'Lys-27'-linked polyubiquitination of CGAS, thereby promoting CGAS cyclic GMP-AMP synthase activity. Preferentially associates with the E2 enzymes UBE2J1 and UBE2J2 (By similarity).
  Evidence for the pathway: by similarity
Member: E3 ubiquitin-protein ligase RNF19B, gene rnf19b, UniProt Q1L8L6, EC 2.3.2.31
  [E2 ubiquitin-conjugating enzyme]-S-ubiquitinyl-L-cysteine + [acceptor protein]-L-lysine = [E2 ubiquitin-conjugating enzyme]-L-cysteine + [acceptor protein]-N(6)-ubiquitinyl-L-lysine.
  Location: Cytoplasmic granule membrane; Multi-pass membrane protein. Endoplasmic reticulum membrane; Multi-pass membrane protein
  Function: E3 ubiquitin-protein ligase which accepts ubiquitin from E2 ubiquitin-conjugating enzymes UBE2L3 and UBE2L6 in the form of a thioester and then directly transfers the ubiquitin to targeted substrates, such as UCKL1. Involved in the cytolytic activity of natural killer cells and cytotoxic T-cells. Protects against staurosporin-induced cell death.
Member: E3 ubiquitin-protein ligase RING2, gene rnf2, UniProt Q803I4, EC 2.3.2.27
  S-ubiquitinyl-[E2 ubiquitin-conjugating enzyme]-L-cysteine + [acceptor protein]-L-lysine = [E2 ubiquitin-conjugating enzyme]-L-cysteine + N(6)-ubiquitinyl-[acceptor protein]-L-lysine.
  Location: Nucleus. Cytoplasm. Chromosome
  Evidence for the pathway: by similarity
Member: E3 ubiquitin-protein ligase rnf213-alpha, gene rnf213a, UniProt A0A0R4IBK5, EC 2.3.2.27, 3.6.4.-, 2.3.2.-
  S-ubiquitinyl-[E2 ubiquitin-conjugating enzyme]-L-cysteine + [acceptor protein]-L-lysine = [E2 ubiquitin-conjugating enzyme]-L-cysteine + N(6)-ubiquitinyl-[acceptor protein]-L-lysine.
  ATP + H2O => ADP + phosphate + H(+) [RHEA:13065]
  Location: Cytoplasm, cytosol. Lipid droplet
  Evidence for the pathway: by similarity
Member: E3 ubiquitin-protein ligase rnf213-beta, gene rnf213b, UniProt A0A0R4I9Y1, EC 2.3.2.27, 3.6.4.-, 2.3.2.-
  S-ubiquitinyl-[E2 ubiquitin-conjugating enzyme]-L-cysteine + [acceptor protein]-L-lysine = [E2 ubiquitin-conjugating enzyme]-L-cysteine + N(6)-ubiquitinyl-[acceptor protein]-L-lysine.
  ATP + H2O => ADP + phosphate + H(+) [RHEA:13065]
  Location: Cytoplasm, cytosol. Lipid droplet
  Evidence for the pathway: by similarity
Member: E3 ubiquitin-protein ligase RNF25, gene rnf25, UniProt Q7SXJ6, EC 2.3.2.27
  S-ubiquitinyl-[E2 ubiquitin-conjugating enzyme]-L-cysteine + [acceptor protein]-L-lysine = [E2 ubiquitin-conjugating enzyme]-L-cysteine + N(6)-ubiquitinyl-[acceptor protein]-L-lysine.
  Location: Cytoplasm
  Evidence for the pathway: by similarity
Member: E3 ubiquitin-protein ligase NRDP1, gene rnf41, UniProt Q7ZW16, EC 2.3.2.27
  S-ubiquitinyl-[E2 ubiquitin-conjugating enzyme]-L-cysteine + [acceptor protein]-L-lysine = [E2 ubiquitin-conjugating enzyme]-L-cysteine + N(6)-ubiquitinyl-[acceptor protein]-L-lysine.
  Function: Acts as E3 ubiquitin-protein ligase and regulates the degradation of target proteins.
Member: E3 ubiquitin-protein ligase rnf8, gene rnf8, UniProt Q803C1, EC 2.3.2.27
  S-ubiquitinyl-[E2 ubiquitin-conjugating enzyme]-L-cysteine + [acceptor protein]-L-lysine = [E2 ubiquitin-conjugating enzyme]-L-cysteine + N(6)-ubiquitinyl-[acceptor protein]-L-lysine.
  Location: Nucleus
  Evidence for the pathway: by sequence model
Member: E3 ubiquitin-protein ligase RNFT1, gene rnft1, UniProt Q6NZ21, EC 2.3.2.27
  S-ubiquitinyl-[E2 ubiquitin-conjugating enzyme]-L-cysteine + [acceptor protein]-L-lysine = [E2 ubiquitin-conjugating enzyme]-L-cysteine + N(6)-ubiquitinyl-[acceptor protein]-L-lysine.
  Location: Endoplasmic reticulum membrane; Multi-pass membrane protein
  Evidence for the pathway: by similarity
Member: E3 ubiquitin-protein ligase SH3RF1, gene sh3rf1, UniProt A5D8S5, EC 2.3.2.27
  S-ubiquitinyl-[E2 ubiquitin-conjugating enzyme]-L-cysteine + [acceptor protein]-L-lysine = [E2 ubiquitin-conjugating enzyme]-L-cysteine + N(6)-ubiquitinyl-[acceptor protein]-L-lysine.
  Location: Cytoplasm, perinuclear region. Cell projection, lamellipodium. Golgi apparatus, trans-Golgi network
  Function: Has E3 ubiquitin-protein ligase activity. In the absence of an external substrate, it can catalyze self-ubiquitination. Acts as a scaffold protein that contributes to the effective activation of the JNK signaling pathway.
Member: E3 ubiquitin-protein ligase Siah1, gene siah1, UniProt Q7ZVG6, EC 2.3.2.27
  S-ubiquitinyl-[E2 ubiquitin-conjugating enzyme]-L-cysteine + [acceptor protein]-L-lysine = [E2 ubiquitin-conjugating enzyme]-L-cysteine + N(6)-ubiquitinyl-[acceptor protein]-L-lysine.
  Evidence for the pathway: by similarity
Member: E3 ubiquitin-protein ligase Siah2, gene siah2l, UniProt Q7SYL3, EC 2.3.2.27
  S-ubiquitinyl-[E2 ubiquitin-conjugating enzyme]-L-cysteine + [acceptor protein]-L-lysine = [E2 ubiquitin-conjugating enzyme]-L-cysteine + N(6)-ubiquitinyl-[acceptor protein]-L-lysine.
  Function: E3 ubiquitin-protein ligase that mediates ubiquitination and subsequent proteasomal degradation of target proteins. E3 ubiquitin ligases accept ubiquitin from an E2 ubiquitin-conjugating enzyme in the form of a thioester and then directly transfers the ubiquitin to targeted substrates. It probably triggers the ubiquitin-mediated degradation of different substrates. Induces cellular growth arrest by inhibiting the G2/M transition (PubMed:15055544). May play a role in the regulation of the cellular clock function (By similarity).
Member: E3 ubiquitin-protein ligase SMURF2, gene smurf2, UniProt A9JRZ0, EC 2.3.2.26
  S-ubiquitinyl-[E2 ubiquitin-conjugating enzyme]-L-cysteine + [acceptor protein]-L-lysine = [E2 ubiquitin-conjugating enzyme]-L-cysteine + N(6)-ubiquitinyl-[acceptor protein]-L-lysine.
  Location: Nucleus. Cytoplasm. Cell membrane. Membrane raft
  Function: E3 ubiquitin-protein ligase which accepts ubiquitin from an E2 ubiquitin-conjugating enzyme in the form of a thioester and then directly transfers the ubiquitin to targeted substrates (By similarity). Interacts with SMAD7 to trigger SMAD7-mediated transforming growth factor beta/TGF-beta receptor ubiquitin-dependent degradation, thereby down-regulating TGF-beta signaling (By similarity). Acts as an activator of ferroptosis by mediating ubiquitination and degradation of GSTP1, thereby preventing detoxification of 4-hydroxynonenal (4-HNE) reactive aldehyde (By similarity). Acts as a positive regulator of smoothened signaling pathway by mediating ubiquitination of PTCH1 (By similarity).
Member: Speckle-type POZ protein, gene spop, UniProt Q7T330
  Location: Nucleus. Nucleus speckle
  Function: Component of a cullin-RING-based BCR (BTB-CUL3-RBX1) E3 ubiquitin-protein ligase complex that mediates the ubiquitination of target proteins, leading most often to their proteasomal degradation.
Member: Speckle-type POZ protein-like A, gene spopla, UniProt Q5BL35
  Location: Nucleus
  Function: Component of a cullin-RING-based BCR (BTB-CUL3-RBX1) E3 ubiquitin-protein ligase complex that mediates the ubiquitination and subsequent proteasomal degradation of target proteins, but with relatively low efficiency.
Member: Speckle-type POZ protein-like B, gene spoplb, UniProt A0JMG1
  Location: Nucleus
  Function: Component of a cullin-RING-based BCR (BTB-CUL3-RBX1) E3 ubiquitin-protein ligase complex that mediates the ubiquitination and subsequent proteasomal degradation of target proteins, but with relatively low efficiency.
Member: E3 ubiquitin-protein ligase synoviolin, gene syvn1, UniProt Q803I8, EC 2.3.2.27
  S-ubiquitinyl-[E2 ubiquitin-conjugating enzyme]-L-cysteine + [acceptor protein]-L-lysine = [E2 ubiquitin-conjugating enzyme]-L-cysteine + N(6)-ubiquitinyl-[acceptor protein]-L-lysine.
  Location: Endoplasmic reticulum membrane; Multi-pass membrane protein
Member: E3 ubiquitin-protein ligase TM129, gene tmem129, UniProt Q6PD82, EC 2.3.2.27
  S-ubiquitinyl-[E2 ubiquitin-conjugating enzyme]-L-cysteine + [acceptor protein]-L-lysine = [E2 ubiquitin-conjugating enzyme]-L-cysteine + N(6)-ubiquitinyl-[acceptor protein]-L-lysine.
  Location: Endoplasmic reticulum membrane; Multi-pass membrane protein
  Function: E3 ubiquitin-protein ligase involved in ER-associated protein degradation, preferentially associates with the E2 enzyme UBE2J2.
Member: TNF receptor-associated factor 6, gene traf6, UniProt Q6IWL4, EC 2.3.2.27
  S-ubiquitinyl-[E2 ubiquitin-conjugating enzyme]-L-cysteine + [acceptor protein]-L-lysine = [E2 ubiquitin-conjugating enzyme]-L-cysteine + N(6)-ubiquitinyl-[acceptor protein]-L-lysine.
  Location: Cytoplasm. Cytoplasm, cell cortex. Nucleus. Lipid droplet
  Evidence for the pathway: by similarity
Member: Tripartite motif-containing 13, gene trim13, UniProt Q503I2
  Location: Endoplasmic reticulum membrane; Single-pass membrane protein
  Function: E3 ubiquitin ligase involved in the retrotranslocation and turnover of membrane and secretory proteins from the ER through a set of processes named ER-associated degradation (ERAD). This process acts on misfolded proteins as well as in the regulated degradation of correctly folded proteins (By similarity).
Member: E3 ubiquitin-protein ligase TRIM33, gene trim33, UniProt Q6E2N3, EC 2.3.2.27
  S-ubiquitinyl-[E2 ubiquitin-conjugating enzyme]-L-cysteine + [acceptor protein]-L-lysine = [E2 ubiquitin-conjugating enzyme]-L-cysteine + N(6)-ubiquitinyl-[acceptor protein]-L-lysine.
  Location: Nucleus
Member: E3 ubiquitin-protein ligase TRIM71, gene trim71, UniProt E7FAM5, EC 2.3.2.27
  S-ubiquitinyl-[E2 ubiquitin-conjugating enzyme]-L-cysteine + [acceptor protein]-L-lysine = [E2 ubiquitin-conjugating enzyme]-L-cysteine + N(6)-ubiquitinyl-[acceptor protein]-L-lysine.
  Location: Cytoplasm, P-body
Member: E3 ubiquitin-protein ligase TRIP12, gene trip12, UniProt F1RCR6, EC 2.3.2.26
  S-ubiquitinyl-[E2 ubiquitin-conjugating enzyme]-L-cysteine + [acceptor protein]-L-lysine = [E2 ubiquitin-conjugating enzyme]-L-cysteine + N(6)-ubiquitinyl-[acceptor protein]-L-lysine.
  Regulation: Preferentially modifies 'Lys-29' in the proximal ubiquitin in a 'Lys-48'-linked di-ubiquitin chain.
  Location: Nucleus, nucleoplasm
  Function: E3 ubiquitin-protein ligase involved in ubiquitin fusion degradation (UFD) pathway and regulation of DNA repair (By similarity). Part of the ubiquitin fusion degradation (UFD) pathway, a process that mediates ubiquitination of protein at their N-terminus, regardless of the presence of lysine residues in target proteins (By similarity). Acts as a key regulator of DNA damage response by acting as a suppressor of RNF168, an E3 ubiquitin-protein ligase that promotes accumulation of 'Lys-63'-linked histone H2A and H2AX at DNA damage sites, thereby acting as a guard against excessive spreading of ubiquitinated chromatin at damaged chromosomes (By similarity).
  Evidence for the pathway: by similarity
Member: Ubiquitin-conjugating enzyme E2 S, gene ube2s, UniProt Q4V908, EC 2.3.2.23
  S-ubiquitinyl-[E1 ubiquitin-activating enzyme]-L-cysteine + [E2 ubiquitin-conjugating enzyme]-L-cysteine = [E1 ubiquitin-activating enzyme]-L-cysteine + S-ubiquitinyl-[E2 ubiquitin-conjugating enzyme]-L-cysteine.
  Evidence for the pathway: by sequence model
Member: Ubiquitin-conjugating enzyme E2 T, gene ube2t, UniProt Q08BH7, EC 2.3.2.23
  S-ubiquitinyl-[E1 ubiquitin-activating enzyme]-L-cysteine + [E2 ubiquitin-conjugating enzyme]-L-cysteine = [E1 ubiquitin-activating enzyme]-L-cysteine + S-ubiquitinyl-[E2 ubiquitin-conjugating enzyme]-L-cysteine.
  Location: Nucleus
  Evidence for the pathway: by sequence model
Member: Probable ubiquitin-conjugating enzyme E2 W-A, gene ube2wa, UniProt Q4VBH4, EC 2.3.2.25, 2.3.2.23
  S-ubiquitinyl-[E1 ubiquitin-activating enzyme]-L-cysteine + [E2 ubiquitin-conjugating enzyme]-L-cysteine = [E1 ubiquitin-activating enzyme]-L-cysteine + S-ubiquitinyl-[E2 ubiquitin-conjugating enzyme]-L-cysteine.
  S-ubiquitinyl-[E1 ubiquitin-activating enzyme]-L-cysteine + [acceptor protein]-N-terminal-amino acid = [E1 ubiquitin-activating enzyme]-L-cysteine + N-terminal-ubiquitinyl-[acceptor protein].
  Location: Nucleus
  Function: Accepts ubiquitin from the E1 complex and catalyzes its covalent attachment to other proteins. Catalyzes monoubiquitination. Involved in degradation of misfolded chaperone substrate and DNA repair.
  Evidence for the pathway: by sequence model
Member: Probable ubiquitin-conjugating enzyme E2 W-B, gene ube2wb, UniProt Q1JPX4, EC 2.3.2.23, 2.3.2.25
  S-ubiquitinyl-[E1 ubiquitin-activating enzyme]-L-cysteine + [E2 ubiquitin-conjugating enzyme]-L-cysteine = [E1 ubiquitin-activating enzyme]-L-cysteine + S-ubiquitinyl-[E2 ubiquitin-conjugating enzyme]-L-cysteine.
  S-ubiquitinyl-[E1 ubiquitin-activating enzyme]-L-cysteine + [acceptor protein]-N-terminal-amino acid = [E1 ubiquitin-activating enzyme]-L-cysteine + N-terminal-ubiquitinyl-[acceptor protein].
  Location: Nucleus
  Function: Accepts ubiquitin from the E1 complex and catalyzes its covalent attachment to other proteins. Catalyzes monoubiquitination. Involved in degradation of misfolded chaperone substrate and DNA repair.
  Evidence for the pathway: by sequence model
Member: Ubiquitin-conjugating enzyme E2 Z, gene ube2z, UniProt Q6DG60, EC 2.3.2.23
  S-ubiquitinyl-[E1 ubiquitin-activating enzyme]-L-cysteine + [E2 ubiquitin-conjugating enzyme]-L-cysteine = [E1 ubiquitin-activating enzyme]-L-cysteine + S-ubiquitinyl-[E2 ubiquitin-conjugating enzyme]-L-cysteine.
  Location: Cytoplasm. Nucleus
  Evidence for the pathway: by sequence model
Member: E3 ubiquitin-protein ligase ubr3, gene ubr3, UniProt F1QJX5, EC 2.3.2.27
  S-ubiquitinyl-[E2 ubiquitin-conjugating enzyme]-L-cysteine + [acceptor protein]-L-lysine = [E2 ubiquitin-conjugating enzyme]-L-cysteine + N(6)-ubiquitinyl-[acceptor protein]-L-lysine.
  Function: E3 ubiquitin-protein ligase which is a component of the N-end rule pathway (By similarity). Recognizes and binds to proteins bearing specific N-terminal residues, leading to their ubiquitination and subsequent degradation (By similarity). Positively regulates hedgehog/shh-signaling pathways that function in eye development, neuronal specification and somite development (PubMed:27195754). Activation of shh up-regulates transcription of ubr3, which in turn promotes hedgehog/shh signaling possibly by controlling negative regulators such as Kif7 (PubMed:27195754).
  Evidence for the pathway: by similarity
Member: E3 ubiquitin-protein ligase UHRF1, gene uhrf1, UniProt E7EZF3, EC 2.3.2.27
  S-ubiquitinyl-[E2 ubiquitin-conjugating enzyme]-L-cysteine + [acceptor protein]-L-lysine = [E2 ubiquitin-conjugating enzyme]-L-cysteine + N(6)-ubiquitinyl-[acceptor protein]-L-lysine.
  Location: Nucleus. Chromosome. Cytoplasm
  Evidence for the pathway: by similarity
Member: GATOR2 complex protein WDR24, gene wdr24, UniProt Q7ZVL2, EC 2.3.2.27
  S-ubiquitinyl-[E2 ubiquitin-conjugating enzyme]-L-cysteine + [acceptor protein]-L-lysine = [E2 ubiquitin-conjugating enzyme]-L-cysteine + N(6)-ubiquitinyl-[acceptor protein]-L-lysine.
  Regulation: The GATOR2 complex is negatively regulated by the upstream amino acid sensors CASTOR1 and SESN2, which sequester the GATOR2 complex in absence of amino acids. In the presence of abundant amino acids, GATOR2 is released from CASTOR1 and SESN2 and activated.
  Location: Lysosome membrane
  Function: Catalytic component of the GATOR2 complex, a multiprotein complex that acts as an activator of the amino acid-sensing branch of the mTORC1 signaling pathway. The GATOR2 complex indirectly activates mTORC1 through the inhibition of the GATOR1 subcomplex. GATOR2 probably acts as an E3 ubiquitin-protein ligase toward GATOR1. In the presence of abundant amino acids, the GATOR2 complex mediates ubiquitination of the NPRL2 core component of the GATOR1 complex, leading to GATOR1 inactivation. In the absence of amino acids, GATOR2 is inhibited, activating the GATOR1 complex. In addition to its role in regulation of the mTORC1 complex, promotes the acidification of lysosomes and facilitates autophagic flux. Within the GATOR2 complex, WDR24 constitutes the catalytic subunit that mediates 'Lys-6'-linked ubiquitination of NPRL2.
  Evidence for the pathway: by similarity
Member: WD repeat and SOCS box-containing protein 1, gene wsb1, UniProt Q7T2F6
  Function: Probable substrate-recognition component of a SCF-like ECS (Elongin-Cullin-SOCS-box protein) E3 ubiquitin-protein ligase complex which mediates the ubiquitination and subsequent proteasomal degradation of target proteins.
Member: Zinc finger and BTB domain-containing protein 16-A, gene zbtb16a, UniProt Q802Y8
  Location: Nucleus. Cytoplasm
  Function: Probable transcription factor. Probable substrate-recognition component of an E3 ubiquitin-protein ligase complex which mediates the ubiquitination and subsequent proteasomal degradation of target proteins (By similarity). Inhibits neurogenesis.
  Evidence for the pathway: by similarity
Member: E3 ubiquitin-protein ligase ZNF598, gene znf598, UniProt Q6PFK1, EC 2.3.2.27
  S-ubiquitinyl-[E2 ubiquitin-conjugating enzyme]-L-cysteine + [acceptor protein]-L-lysine = [E2 ubiquitin-conjugating enzyme]-L-cysteine + N(6)-ubiquitinyl-[acceptor protein]-L-lysine.
  Location: Cytoplasm, cytosol
  Function: E3 ubiquitin-protein ligase that plays a key role in the ribosome quality control (RQC), a pathway that takes place when a ribosome has stalled during translation, leading to degradation of nascent peptide chains. ZNF598 is activated when ribosomes are stalled within an mRNA following translation of prematurely polyadenylated mRNAs. Acts as a ribosome collision sensor: specifically recognizes and binds collided di-ribosome, which arises when a trailing ribosome encounters a slower leading ribosome, leading to terminally arrest translation. Following binding to colliding ribosomes, mediates monoubiquitination of 40S ribosomal proteins RPS10/eS10 and RPS3/uS3, and 'Lys-63'-linked polyubiquitination of RPS20/uS10. Polyubiquitination of RPS20/uS10 promotes recruitment of the RQT (ribosome quality control trigger) complex, which drives the disassembly of stalled ribosomes, followed by degradation of nascent peptides.
  Evidence for the pathway: by similarity
Member: E3 ubiquitin-protein ligase znrf1, gene znrf1, UniProt Q6P4U6, EC 2.3.2.27
  S-ubiquitinyl-[E2 ubiquitin-conjugating enzyme]-L-cysteine + [acceptor protein]-L-lysine = [E2 ubiquitin-conjugating enzyme]-L-cysteine + N(6)-ubiquitinyl-[acceptor protein]-L-lysine.
  Location: Endosome. Lysosome. Membrane; Peripheral membrane protein
  Function: E3 ubiquitin-protein ligase that plays a role in neuron cells differentiation. Plays a role in the establishment and maintenance of neuronal transmission and plasticity.
Member: E3 ubiquitin-protein ligase znrf2, gene znrf2, UniProt Q08CN9, EC 2.3.2.27
  S-ubiquitinyl-[E2 ubiquitin-conjugating enzyme]-L-cysteine + [acceptor protein]-L-lysine = [E2 ubiquitin-conjugating enzyme]-L-cysteine + N(6)-ubiquitinyl-[acceptor protein]-L-lysine.
  Location: Endosome membrane; Peripheral membrane protein. Lysosome membrane; Peripheral membrane protein. Presynaptic cell membrane; Peripheral membrane protein
  Function: May play a role in the establishment and maintenance of neuronal transmission and plasticity via its ubiquitin ligase activity. E3 ubiquitin ligases accept ubiquitin from an E2 ubiquitin-conjugating enzyme in the form of a thioester and then directly transfer the ubiquitin to targeted substrates.
Member: E3 ubiquitin-protein ligase znrf3, gene znrf3, UniProt A5WWA0, EC 2.3.2.27
  S-ubiquitinyl-[E2 ubiquitin-conjugating enzyme]-L-cysteine + [acceptor protein]-L-lysine = [E2 ubiquitin-conjugating enzyme]-L-cysteine + N(6)-ubiquitinyl-[acceptor protein]-L-lysine.
  Location: Cell membrane; Single-pass type I membrane protein
